Type: synthetic organic

Targets:
- MT1 receptor [MTNR1A] (agonist, inverse agonist; pEC50 7.9; human; PMID 32040955)
- MT2 receptor [MTNR1B] (agonist, inverse agonist; pEC50 6.2; human; PMID 32040955)

Ligand: UCSF3384